Organism: Escherichia coli K-12 MG1655
EC: 7.3.2.3
Location: Cell inner membrane; Peripheral membrane protein
General function: Involved in nucleotide binding
Specific function: Part of the ABC transporter complex cysAWTP involved in sulfate/thiosulfate import. Responsible for energy coupling to the transport system

## Reactions
ADP + Phosphate + 4 Hydrogen ion + Heme + Nickel(2+) + Iron chelate + Taurine + Molybdate + Magnesium + Fe3+ + Potassium + Polyamine + vitamin B12 + Sulfate + glycerol-3-phosphate + Phosphonate + D-Maltose <=> Adenosine triphosphate + 3 Hydrogen ion + Water (R00086; PMID 21988831)
Adenosine triphosphate + Water + Sulfate => Adenosine diphosphate + Phosphate + Hydrogen ion + Sulfate + ADP
Adenosine triphosphate + Water + sulfate(Out) => ADP + Inorganic phosphate + sulfate(In)

## Metabolites
Adenosine triphosphate; ADP; Hydrogen ion; Inorganic phosphate; Molybdate; Phosphate; Selenite; Selenocystathionine; Sulfate; Thiosulfate; Water

## Gene Ontology
Component: ATP-binding cassette (ABC) transporter complex; cell part; macromolecular complex; membrane; protein complex
Function: active transmembrane transporter activity; adenyl nucleotide binding; adenyl ribonucleotide binding; anion transmembrane transporter activity; ATP binding; ATPase activity; ATPase activity, coupled to transmembrane movement of substances; binding; catalytic activity; hydrolase activity; hydrolase activity, acting on acid anhydrides; hydrolase activity, acting on acid anhydrides, catalyzing transmembrane movement of substances; hydrolase activity, acting on acid anhydrides, in phosphorus-containing anhydrides; inorganic anion transmembrane transporter activity; ion transmembrane transporter activity; nucleoside binding; nucleoside-triphosphatase activity; nucleotide binding; P-P-bond-hydrolysis-driven transmembrane transporter activity; primary active transmembrane transporter activity; purine nucleoside binding; pyrophosphatase activity; substrate-specific transmembrane transporter activity; sulfate transmembrane transporter activity; sulfate transmembrane-transporting ATPase activity; transmembrane transporter activity; transporter activity
Process: anion transport; establishment of localization; inorganic anion transport; ion transport; sulfate transport; transport

## References
PMID 9278503, PMID 16738553, PMID 7665461, PMID 2188958, PMID 9205837

Protein: Sulfate/thiosulfate import ATP-binding protein cysA (cysA, b2422, UniProt P16676); also called Sulfate-transporting ATPase